Curated chemical-gene interactions, Comparative Toxicogenomics Database (part 1 of 3)
Organism: Rattus norvegicus

The compound results in increased expression of mRNA:
- Abcb1a, Ca8, Ccna1, Cldn23, Csrp3, Dscaml1, Fa2h, Foxn4, Kera, Lrat, Mcoln3, Mmp13, Mmp3, Myt1l, Pde6b, Pde6h, Pnlip, Prl7a3, Serpinb2, Tmem255b, Vnn3 (PMID 26745496)
- Ccnd1, Gnrh1, Kiss1, Kiss1r, Maf, Mtor, Rheb, Tp53 (PMID 23997110)
- Ccl2, Cxcl2, Gfap, Il1b, Tnf (PMID 19782702)
- Adgre1, Il6, Itgam, Nos2 (PMID 20224926)
- Casp3 (PMID 16787641)
- P4hb (PMID 24777576)
- Slc11a2 (PMID 16729984)
- Slc6a6 (PMID 20832424)
- Snca (PMID 19781568)
- Tfrc (PMID 16545456)
- Yy1 (PMID 24469401)

The compound results in decreased expression of mRNA:
- Acta1, Afp, Angpt2, Atoh8, Cyp26b1, Fam107a, Fam180a, Fcgr1a, Fgfbp1, Gja5, Gldn, Gpr18, Gpr34, Hmgcs2, Il1rl1, Mall, Myh2, Scn7a, Slco1a4, Sostdc1, Tyrp1 (PMID 26745496)
- Drd2, Gfap, Slc18a2 (PMID 20224926)
- Grin1, Grin2a, Grin2b (PMID 19643132)
- Atp7a, Atp7b (PMID 24614235)
- Bdnf, Creb1 (PMID 29205667)
- Glul, Th (PMID 16943606)
- Nos1, Tgfb1 (PMID 16476481)
- Slc38a1, Slc38a3 (PMID 17468184)
- Bcl2 (PMID 32246071)
- Fth1 (PMID 16545456)
- Prkn (PMID 19781568)
- Slc1a2 (PMID 22645130)
- Slc1a3 (PMID 19453300)

The compound results in decreased expression of protein:
- Cyp11a1, Dld, Prkaca, Prkca, Star (PMID 25981801)
- Bcl2l1, Mdm2, Ppm1d (PMID 25791630)
- Grin1, Grin2a, Grin2b (PMID 19643132)
- Atp7a, Atp7b (PMID 24614235)
- Park7, Uchl1 (PMID 20798247)
- Bcl2 (PMID 31161640)
- Bdnf (PMID 25099302)
- Creb1 (PMID 29205667)
- Fth1 (PMID 16568477)
- Glul (PMID 16943606)
- Ntrk1 (PMID 17029596)
- Slc1a2 (PMID 22645130)
- Slc1a3 (PMID 19453300)
- Slc6a3 (PMID 16571372)
- Th (PMID 20224926)

The compound results in increased expression of protein:
- Esr1, Tfap2a, Tp53 (PMID 24845367)
- Nos2, Prkn, Tnf (PMID 20798247)
- Bax, Khsrp (PMID 25027559)
- Ppargc1a, Sod2 (PMID 24787138)
- Casp3 (PMID 16787641)
- Fth1 (PMID 16740617)
- Gfap (PMID 19782702)
- Ireb2 (PMID 17469137)
- Pde4b (PMID 31161640)
- Slc11a2 (PMID 16705042)
- Slc12a2 (PMID 25817889)
- Tfrc (PMID 16568477)
- Yy1 (PMID 24469401)

The compound results in increased activity of protein:
- Cyp7a1, Hmgcr (PMID 12700418)
- Ache (PMID 24885898)
- Aco1 (PMID 16545456)
- Capn1 (PMID 21985864)
- Casp3 (PMID 11933051)
- Casp7 (PMID 22427945)
- Casp8 (PMID 31161640)
- Casp9 (PMID 25416158)
- Itgb1 (PMID 10820171)
- Nqo1 (PMID 17573173)

The compound affects the expression of protein:
- Actr3, Calr, Crym, Dctn3, Gfap, Ldhb, Prdx6, Scrn1 (PMID 24885898)
- Glul (PMID 16842851)

The compound results in increased phosphorylation of protein:
- Atf1, Creb1 (PMID 16787641)
- Mapk1, Mapk3 (PMID 11933051)
- Prkca, Prkcd (PMID 21812036)
- Akt1 (PMID 24845367)
- Ppp1r1b (PMID 22427945)
- Syn1 (PMID 20224926)

The compound results in decreased activity of protein:
- Aco1, Aco2 (PMID 17469137)
- Cat (PMID 23339144)
- Chat (PMID 24885898)
- Ireb2 (PMID 16568477)
- Nos2 (PMID 16488514)

The compound affects the localization of protein:
- Atp7a, Atp7b (PMID 24614235)
- Cycs (PMID 25416158)
- Foxo3 (PMID 24787138)
- Rela (PMID 22645130)

The compound results in decreased phosphorylation of protein:
- Mapk1, Mapk3 (PMID 25981801)
- Camk2a (PMID 26616912)
- Creb1 (PMID 31161640)

The compound results in increased cleavage of protein:
- Casp3, Casp9 (PMID 16787641)
- Parp1 (PMID 25448048)
- Sptan1 (PMID 21985864)

The compound binds to protein:
- Arg1 (PMID 15248756)

The compound affects the expression of mRNA:
- Glul (PMID 16842851)

The compound deficiency results in decreased expression of protein:
- Insr (PMID 2204694)

The compound results in increased metabolism of protein:
- P4hb (PMID 24777576)

The compound results in increased oxidation of protein:
- Slc12a2 (PMID 25817889)

The compound results in increased uptake of protein:
- Tf (PMID 17469137)

Interactions in context:
- the compound promotes the reaction [8-azidoadenosine 5'-triphosphate binds to ABCC6 protein] (PMID 12069597)
- the compound promotes the reaction [beryllium fluoride promotes the reaction [8-azidoadenosine 5'-triphosphate binds to ABCC6 protein]] (PMID 12069597)
- [Aluminum co-treated with Lead co-treated with Mercury co-treated with the compound co-treated with Selenium co-treated with Zinc] results in increased activity of ACHE protein (PMID 37415728)
- [Aluminum co-treated with Lead co-treated with Mercury co-treated with the compound co-treated with Selenium] results in increased activity of ACHE protein (PMID 37415728)
- [Aluminum co-treated with Lead co-treated with Mercury co-treated with the compound] results in increased activity of ACHE protein (PMID 37415728)
- Ethanol promotes the reaction [[manganese chloride results in increased abundance of the compound] which results in increased activity of ACHE protein] (PMID 30844427, 33314588)
- [manganese chloride results in increased abundance of the compound] promotes the reaction [Ethanol results in increased activity of ACHE protein] (PMID 30844427)
- [manganese chloride results in increased abundance of the compound] which results in increased activity of ACHE protein (PMID 30844427, 33314588)
- Taurine inhibits the reaction [the compound results in increased activity of ACHE protein] (PMID 24885898)
- the compound results in increased stability of [ACO1 protein binds to SLC11A2 mRNA] (PMID 16729984)
- Iron inhibits the reaction [the compound results in decreased activity of ACO2 protein] (PMID 9675333)
- [Zinc co-treated with Copper co-treated with the compound co-treated with Potassium Dichromate co-treated with Nickel co-treated with Cadmium co-treated with Lead co-treated with Mercury] affects the expression of ALB protein (PMID 30090589)
- Antioxidants inhibits the reaction [the compound results in increased expression of AQP4 protein] (PMID 20648640)
- SB 203580 inhibits the reaction [the compound results in increased phosphorylation of ATF1 protein] (PMID 16787641)
- Ethanol promotes the reaction [[manganese chloride results in increased abundance of the compound] which results in increased expression of BAX protein] (PMID 30844427, 33314588)
- [manganese chloride results in increased abundance of the compound] promotes the reaction [Ethanol results in increased expression of BAX protein] (PMID 30844427)
- [manganese chloride results in increased abundance of the compound] which results in increased expression of BAX protein (PMID 30844427, 30951808, 33314588)
- [the compound co-treated with NGF protein] results in increased expression of BAX protein (PMID 25791630)
- PPM1D protein inhibits the reaction [[the compound co-treated with NGF protein] results in increased expression of BAX protein] (PMID 25791630)
- Rolipram inhibits the reaction [the compound results in increased expression of BAX protein] (PMID 31161640)
- Ethanol promotes the reaction [[manganese chloride results in increased abundance of the compound] which results in decreased expression of BCL2 protein] (PMID 30844427, 33314588)
- [Lead co-treated with the compound co-treated with Cadmium co-treated with Arsenic] results in decreased expression of BCL2 mRNA (PMID 32246071)
- [manganese chloride results in increased abundance of the compound] promotes the reaction [Ethanol results in decreased expression of BCL2 protein] (PMID 30844427)
- [manganese chloride results in increased abundance of the compound] which results in decreased expression of BCL2 protein (PMID 30844427, 30951808, 33314588)
- Rolipram inhibits the reaction [the compound results in decreased expression of BCL2 protein] (PMID 31161640)
- [Streptozocin co-treated with Lead co-treated with the compound co-treated with Cadmium co-treated with Arsenic] results in decreased expression of BCL2 mRNA (PMID 32246071)
- [Streptozocin co-treated with the compound] results in decreased expression of BCL2 mRNA (PMID 32246071)
- [the compound co-treated with NGF protein] results in decreased expression of BCL2L1 protein (PMID 25791630)
- PPM1D protein inhibits the reaction [[the compound co-treated with NGF protein] results in decreased expression of BCL2L1 protein] (PMID 25791630)
- CREB1 protein affects the reaction [[manganese chloride results in increased abundance of the compound] which results in increased expression of BDNF mRNA] (PMID 30951808)
- [Curcumin co-treated with the compound] inhibits the reaction [Kainic Acid results in increased expression of BDNF mRNA] (PMID 17827730)
- [diacetylcurcumin co-treated with the compound] inhibits the reaction [Kainic Acid results in increased expression of BDNF mRNA] (PMID 17827730)
- [manganese chloride results in increased abundance of the compound] which results in decreased expression of BDNF protein (PMID 30951808)
- [manganese chloride results in increased abundance of the compound] which results in increased expression of BDNF mRNA (PMID 30951808)
- Rolipram inhibits the reaction [the compound results in decreased expression of BDNF protein] (PMID 31161640)
- calpain inhibitor III inhibits the reaction [the compound results in increased activity of CAPN1 protein] (PMID 21985864)
- [Aluminum co-treated with Lead co-treated with Mercury co-treated with the compound] results in increased expression of CASP3 protein (PMID 37415728)
- aspartyl-glutamyl-valyl-aspartal inhibits the reaction [the compound results in increased activity of CASP3 protein] (PMID 21985864)
- Deferoxamine inhibits the reaction [the compound results in increased activity of CASP3 protein] (PMID 11933051)
- Ethanol promotes the reaction [[manganese chloride results in increased abundance of the compound] which results in increased expression of CASP3 protein] (PMID 30844427, 33314588)
- GW 506033X inhibits the reaction [[manganese chloride results in increased abundance of the compound] which results in increased cleavage of CASP3 protein] (PMID 32574669)
- [Lead co-treated with the compound co-treated with Cadmium co-treated with Arsenic] results in increased expression of CASP3 mRNA (PMID 32246071)
- [manganese chloride results in increased abundance of the compound] promotes the reaction [Ethanol results in increased expression of CASP3 protein] (PMID 30844427)
- [manganese chloride results in increased abundance of the compound] which results in increased cleavage of CASP3 protein (PMID 30991096, 32574669)
- [manganese chloride results in increased abundance of the compound] which results in increased expression of CASP3 protein (PMID 30844427, 33314588)
- the compound promotes the reaction [SP1 protein modified form binds to CASP3 promoter] (PMID 22975163)
- the compound results in increased expression of and results in increased cleavage of CASP3 protein (PMID 22975163)
- pyrazolanthrone inhibits the reaction [[manganese chloride results in increased abundance of the compound] which results in increased cleavage of CASP3 protein] (PMID 32574669)
- pyrazolanthrone inhibits the reaction [the compound results in increased cleavage of CASP3 protein] (PMID 16787641)
- pyrazolanthrone inhibits the reaction [the compound results in increased expression of CASP3 protein] (PMID 16787641)
- quinoline-val-asp(OMe)-CH2-OPH inhibits the reaction [the compound results in increased activity of CASP3 protein] (PMID 21985864)
- rhodioloside inhibits the reaction [[manganese chloride results in increased abundance of the compound] which results in increased cleavage of CASP3 protein] (PMID 30991096)
- [Streptozocin co-treated with Lead co-treated with the compound co-treated with Cadmium co-treated with Arsenic] results in increased expression of CASP3 mRNA (PMID 32246071)
- [Streptozocin co-treated with the compound] results in increased expression of CASP3 mRNA (PMID 32246071)
- U 0126 inhibits the reaction [the compound results in increased expression of CASP3 mRNA] (PMID 16787641)
- U 0126 inhibits the reaction [the compound results in increased expression of CASP3 protein] (PMID 16787641)
- Rolipram inhibits the reaction [the compound results in increased activity of CASP8 protein] (PMID 31161640)
- [Aluminum co-treated with Lead co-treated with Mercury co-treated with the compound co-treated with Selenium] results in decreased activity of CAT protein (PMID 37415728)
- [Aluminum co-treated with Lead co-treated with Mercury co-treated with the compound co-treated with Zinc] results in decreased activity of CAT protein (PMID 37415728)
- [Aluminum co-treated with Lead co-treated with Mercury co-treated with the compound] results in decreased activity of CAT protein (PMID 37415728)
- [Arsenic co-treated with Cadmium co-treated with Lead co-treated with Mercury co-treated with Chromium co-treated with Nickel co-treated with the compound co-treated with Iron] results in decreased activity of CAT protein (PMID 17176674)
- CAT protein inhibits the reaction [the compound results in increased expression of SLC12A2 protein] (PMID 25817889)
- CAT protein inhibits the reaction [the compound results in increased phosphorylation of and results in increased activity of SLC12A2 protein] (PMID 25817889)
- Ethanol promotes the reaction [[manganese chloride results in increased abundance of the compound] which results in decreased activity of CAT protein] (PMID 30844427, 33314588)
- [manganese chloride results in increased abundance of the compound] promotes the reaction [Ethanol results in decreased activity of CAT protein] (PMID 30844427)
- [manganese chloride results in increased abundance of the compound] which results in decreased activity of CAT protein (PMID 30844427, 33314588, 38129942)
- [manganese chloride results in increased abundance of the compound] which results in decreased expression of CAT protein (PMID 38129942)
- Silymarin inhibits the reaction [the compound results in decreased activity of CAT protein] (PMID 23339144)
- Taurine inhibits the reaction [the compound results in decreased activity of CHAT protein] (PMID 24885898)
- 1,2-bis(2-aminophenoxy)ethane N,N,N',N'-tetraacetic acid acetoxymethyl ester inhibits the reaction [[manganese chloride results in increased abundance of the compound] which results in increased phosphorylation of CREB1 protein] (PMID 30951808)
- [manganese chloride results in increased abundance of the compound] which results in increased phosphorylation of CREB1 protein (PMID 30951808)
- N-(2-(4-bromocinnamylamino)ethyl)-5-isoquinolinesulfonamide inhibits the reaction [[manganese chloride results in increased abundance of the compound] which results in increased phosphorylation of CREB1 protein] (PMID 30951808)
- Rolipram inhibits the reaction [the compound results in decreased phosphorylation of CREB1 protein] (PMID 31161640)
- SB 203580 inhibits the reaction [[manganese chloride results in increased abundance of the compound] which results in increased phosphorylation of CREB1 protein] (PMID 30951808)
- SB 203580 inhibits the reaction [the compound results in increased phosphorylation of CREB1 protein] (PMID 16787641)
- CRH protein inhibits the reaction [the compound results in increased chemical synthesis of Cyclic AMP] (PMID 2153673)
- [the compound co-treated with Bilirubin] results in decreased activity of CYP7A1 protein (PMID 12700418)
- [manganese chloride results in increased abundance of the compound] which results in increased expression of DDIT3 mRNA (PMID 32574669)
- GW 506033X inhibits the reaction [[manganese chloride results in increased abundance of the compound] which results in increased cleavage of EIF2AK2 protein] (PMID 32574669)
- [manganese chloride results in increased abundance of the compound] which results in increased cleavage of EIF2AK2 protein (PMID 32574669)
- pyrazolanthrone inhibits the reaction [[manganese chloride results in increased abundance of the compound] which results in increased cleavage of EIF2AK2 protein] (PMID 32574669)
- [manganese chloride results in increased abundance of the compound] which results in increased phosphorylation of EIF2AK3 protein (PMID 32574669)
- [manganese chloride results in increased abundance of the compound] which results in increased phosphorylation of EIF2S1 protein (PMID 32574669)
- [Curcumin co-treated with the compound] inhibits the reaction [Kainic Acid results in increased expression of FOS protein] (PMID 17827730)
- [diacetylcurcumin co-treated with the compound] inhibits the reaction [Kainic Acid results in increased expression of FOS protein] (PMID 17827730)
- 2-(2-amino-3-methoxyphenyl)-4H-1-benzopyran-4-one inhibits the reaction [the compound results in increased phosphorylation of FOXO3 protein] (PMID 24787138)
- 2-oxothiazolidine-4-carboxylic acid inhibits the reaction [the compound affects the localization of FOXO3 protein] (PMID 24787138)
- 2-oxothiazolidine-4-carboxylic acid inhibits the reaction [the compound results in increased expression of FOXO3 protein] (PMID 24787138)
- the compound results in increased expression of and results in increased phosphorylation of FOXO3 protein (PMID 24787138)
- SB 203580 inhibits the reaction [the compound results in increased phosphorylation of FOXO3 protein] (PMID 24787138)
- [Zinc co-treated with Copper co-treated with the compound co-treated with Potassium Dichromate co-treated with Nickel co-treated with Cadmium co-treated with Lead co-treated with Mercury] affects the expression of GGT1 protein (PMID 30090589)
- [1-(4-(6-bromobenzo(1,3)dioxol-5-yl)-3a,4,5,9b-tetrahydro-3H-cyclopenta(c)quinolin-8-yl)ethanone binds to and results in increased activity of GPER1 protein] which results in decreased susceptibility to the compound (PMID 22645130)
- [Arsenic co-treated with Cadmium co-treated with Lead co-treated with Mercury co-treated with Chromium co-treated with Nickel co-treated with the compound co-treated with Iron] results in decreased activity of GSR protein (PMID 17176674)
- [manganese chloride results in increased abundance of the compound] which results in decreased expression of GSTO1 mRNA (PMID 38129942)
- [manganese chloride results in increased abundance of the compound] which results in decreased expression of GSTO1 protein (PMID 38129942)
- the compound promotes the reaction [RELA protein binds to HDAC1 protein] (PMID 24469401)
- the compound promotes the reaction [YY1 protein binds to HDAC1 protein] (PMID 24469401)
- [the compound co-treated with Bilirubin] results in decreased activity of HMGCR protein (PMID 12700418)
- GW 506033X promotes the reaction [[manganese chloride results in increased abundance of the compound] which results in increased expression of HMOX1 protein] (PMID 32574669)
- [manganese chloride results in increased abundance of the compound] which results in increased expression of HMOX1 protein (PMID 32574669)
- [manganese chloride results in increased abundance of the compound] which results in increased expression of HSPA5 mRNA (PMID 32574669)
- the compound affects the reaction [Serotonin inhibits the reaction [N-(2-(4-(2-methoxyphenyl)-1-piperazinyl)ethyl)-N-(2-pyridinyl)cyclohexanecarboxamide binds to HTR1A protein]] (PMID 21126535)
- the compound inhibits the reaction [Guanosine Triphosphate affects the reaction [Serotonin binds to HTR1A protein]] (PMID 21126535)
- the compound results in decreased phosphorylation of and results in increased expression of HTT protein (PMID 25099302)
- 1,2-Dihydroxybenzene-3,5-Disulfonic Acid Disodium Salt inhibits the reaction [the compound inhibits the reaction [[Lipopolysaccharides co-treated with IFNG protein] results in increased abundance of Nitric Oxide]] (PMID 16488514)
- 1,2-Dihydroxybenzene-3,5-Disulfonic Acid Disodium Salt inhibits the reaction [the compound promotes the reaction [[Lipopolysaccharides co-treated with IFNG protein] results in increased abundance of Free Radicals]] (PMID 16488514)
- 1,2-Dihydroxybenzene-3,5-Disulfonic Acid Disodium Salt inhibits the reaction [the compound promotes the reaction [[Lipopolysaccharides co-treated with IFNG protein] results in increased expression of NOS2 mRNA]] (PMID 16488514)
- 1,2-Dihydroxybenzene-3,5-Disulfonic Acid Disodium Salt inhibits the reaction [the compound promotes the reaction [[Lipopolysaccharides co-treated with IFNG protein] results in increased expression of TNF mRNA]] (PMID 16488514)
- 1,2-Dihydroxybenzene-3,5-Disulfonic Acid Disodium Salt inhibits the reaction [the compound promotes the reaction [[Lipopolysaccharides co-treated with IFNG protein] results in increased expression of TNF protein]] (PMID 16488514)
- [Lipopolysaccharides co-treated with IFNG protein co-treated with the compound] results in decreased abundance of Nitric Oxide (PMID 16488514)
- the compound inhibits the reaction [[Lipopolysaccharides co-treated with IFNG protein] results in increased abundance of Nitric Oxide] (PMID 16488514)
- the compound promotes the reaction [[Lipopolysaccharides co-treated with IFNG protein] results in increased abundance of Free Radicals] (PMID 16488514)
- the compound promotes the reaction [[Lipopolysaccharides co-treated with IFNG protein] results in increased degradation of NFKBIA protein] (PMID 16488514)
- the compound promotes the reaction [[Lipopolysaccharides co-treated with IFNG protein] results in increased expression of NOS2 mRNA] (PMID 16488514)
- the compound promotes the reaction [[Lipopolysaccharides co-treated with IFNG protein] results in increased expression of NOS2 protein] (PMID 16488514)
- the compound promotes the reaction [[Lipopolysaccharides co-treated with IFNG protein] results in increased expression of TNF mRNA] (PMID 16488514)
- the compound promotes the reaction [[Lipopolysaccharides co-treated with IFNG protein] results in increased expression of TNF protein] (PMID 16488514)
- the compound promotes the reaction [[Lipopolysaccharides co-treated with IFNG protein] results in increased phosphorylation of MAPK1 protein] (PMID 16488514)
- the compound promotes the reaction [[Lipopolysaccharides co-treated with IFNG protein] results in increased phosphorylation of MAPK3 protein] (PMID 16488514)
- [pyrazolanthrone co-treated with the compound] inhibits the reaction [[Lipopolysaccharides co-treated with IFNG protein] results in increased abundance of Nitric Oxide] (PMID 16488514)
- pyrazolanthrone inhibits the reaction [the compound promotes the reaction [[Lipopolysaccharides co-treated with IFNG protein] results in increased expression of NOS2 mRNA]] (PMID 16488514)
- pyrazolanthrone inhibits the reaction [the compound promotes the reaction [[Lipopolysaccharides co-treated with IFNG protein] results in increased expression of TNF protein]] (PMID 16488514)
- [SB 203580 co-treated with the compound] inhibits the reaction [[Lipopolysaccharides co-treated with IFNG protein] results in increased abundance of Nitric Oxide] (PMID 16488514)
- SB 203580 inhibits the reaction [the compound promotes the reaction [[Lipopolysaccharides co-treated with IFNG protein] results in increased expression of NOS2 mRNA]] (PMID 16488514)
- SB 203580 inhibits the reaction [the compound promotes the reaction [[Lipopolysaccharides co-treated with IFNG protein] results in increased expression of TNF protein]] (PMID 16488514)
- [U 0126 co-treated with the compound] inhibits the reaction [[Lipopolysaccharides co-treated with IFNG protein] results in increased abundance of Nitric Oxide] (PMID 16488514)
- U 0126 inhibits the reaction [the compound promotes the reaction [[Lipopolysaccharides co-treated with IFNG protein] results in increased expression of NOS2 mRNA]] (PMID 16488514)
- U 0126 inhibits the reaction [the compound promotes the reaction [[Lipopolysaccharides co-treated with IFNG protein] results in increased expression of TNF protein]] (PMID 16488514)
- Ethanol promotes the reaction [[manganese chloride results in increased abundance of the compound] which results in increased expression of IL1B protein] (PMID 33314588)
- [manganese chloride results in increased abundance of the compound] which results in increased expression of IL1B protein (PMID 33314588)
- [Aluminum co-treated with Lead co-treated with Mercury co-treated with the compound] results in increased expression of IL6 protein (PMID 37415728)
- [the compound co-treated with INS1 protein] results in increased phosphorylation of INSR protein (PMID 1321133)
- [the compound co-treated with INS1 protein] results in increased phosphorylation of IRS4 protein (PMID 1321133)
- the compound deficiency inhibits the reaction [INS1 protein results in increased oxidation of Glucose] (PMID 2204694)
- the compound deficiency inhibits the reaction [INS1 protein results in increased uptake of 3-O-Methylglucose] (PMID 2204694)
- [Curcumin co-treated with the compound] inhibits the reaction [Kainic Acid results in increased expression of JUN mRNA] (PMID 17827730)
- [diacetylcurcumin co-treated with the compound] inhibits the reaction [Kainic Acid results in increased expression of JUN mRNA] (PMID 17827730)
- NEPP11 compound inhibits the reaction [the compound results in increased phosphorylation of JUN protein] (PMID 15342272)
- KHSRP protein affects the reaction [the compound results in increased expression of TP53 protein] (PMID 25027559)
- MAP3K14 protein affects the reaction [the compound promotes the reaction [Lipopolysaccharides results in increased phosphorylation of NFKBIA protein]] (PMID 15010209)
- 6-hydroxy-2,5,7,8-tetramethylchroman-2-carboxylic acid inhibits the reaction [the compound results in increased phosphorylation of MAPK1 protein] (PMID 22427945)
- Deferoxamine promotes the reaction [the compound results in increased phosphorylation of MAPK1 protein] (PMID 11933051)
- GW 506033X promotes the reaction [[manganese chloride results in increased abundance of the compound] which results in increased phosphorylation of MAPK1 protein] (PMID 32574669)

Compound: Manganese (MeSH D008345)
